Regulon: XylR regulon
Species: Bifidobacterium longum subsp. infantis ATCC 15697
Database: RegPrecise 3
Biological process: Xylose utilization
Effector: Xylose
Regulator family: ROK
Regulator locus tag: Blon_0573
Regulog: XylR - Bifidobacteriaceae
Regulator type: Transcription factor
Size: 2 genes in 2 operons
Method: comparative genomics reconstruction; positions are relative to the first gene's start codon

Regulated operons:
Operon xylR
  Site: ATAAGTTAGACGATTAAACTATA at -166 (score 5.5)
  xylR (Blon_0573): Xylose repressor XylR, ROK family
Operon xylB
  Site: TATAGTTTAATCGTCTAACTTAT at -76 (score 5.5)
  xylB (Blon_0572): Xylulose kinase (EC 2.7.1.17)
